RHEA:75355: mimosinase

Enzyme classification: EC 4.3.3.8, mimosinase
Equation: L-mimosine + H2O = 3-hydroxy-4H-pyrid-4-one + pyruvate + NH4(+)
Left side:
- L-mimosine [L-mimosine zwitterion]: CHEBI:77689; formula C8H10N2O4, charge 0; SMILES [NH3+][C@@H](Cn1ccc(=O)c(O)c1)C(=O)[O-]
- H2O [water]: CHEBI:15377; formula H2O, charge 0; SMILES O
Right side:
- 3-hydroxy-4H-pyrid-4-one [3-hydroxypyridin-4(1H)-one]: CHEBI:28630; formula C5H5NO2, charge 0; SMILES O=c1cc[nH]cc1O
- pyruvate: CHEBI:15361; formula C3H3O3, charge -1; SMILES CC(=O)C(=O)[O-]
- NH4(+) [ammonium]: CHEBI:28938; formula H4N, charge 1; SMILES [NH4+]
Reaction SMILES (left to right): [NH3+][C@@H](CN1C=CC(=O)C(O)=C1)C(=O)[O-].[H]O[H]>>O=C1C=CNC=C1O.CC(=O)C(=O)[O-].[H][N+]([H])([H])[H]
Status: approved, chemically balanced.
Gene Ontology function: GO:0050101 mimosinase activity
Cross-references: MetaCyc MIMOSINASE-RXN; KEGG R04350
Comment: Multi-step reaction: RHEA:75359 + RHEA:40667 + RHEA:40671

Enzymes curated in Swiss-Prot (2 proteins, 2 organisms):
- Leucaena leucocephala (White popinac) (Leucaena glauca): Mimosinase, chloroplastic (A8CEI3; physiological direction left-to-right; experimental; PMID:24351687, PMID:26843166)
- Mimosa pudica (Sensitive plant): Mimosinase, chloroplastic (U6BYK3; physiological direction left-to-right; experimental; PMID:31368041)

Literature: PMID:31368041, PMID:35908235, PMID:24351687
